A compound

[Properties]
  Formula: C17H28O
  Exact mass: 248.2140
  Mol weight: 248.40

[Pathways]
  alpha-Linolenic acid metabolism (map00592)

[Classification]
  Lipids > FA  Fatty acyls > FA06 Fatty aldehydes

The compound described above: Heptadecatrienal
KEGG compound C16343
Also called: (8Z,11Z,14Z)-8,11,14-Heptadecatrienal

[Cross-references]
  PubChem: 47205651
  ChEBI: 177251 76151
  LIPIDMAPS: LMFA06000111
  J-GLOBAL: J282.830H
